Deptropine
KEGG drug group DG01114

Class:
Anti-allergic agent
DG01557  Histamine receptor antagonist
DG01482  Histamine receptor H1 antagonist

Members:
D07404  Deptropine (INN)
D07790  Deptropine citrate

Comment:
ATC code: R06AX16
